MNXR187209: reaction in the MetaNetX namespace

Reaction: DIACYLGLYCEROL + H2O = Fatty-Acids + a 1-acyl-sn-glycerol
Not balanced or not checked.

The same reaction in each source database:
- ModelSEED rxn47001: H2O + DIACYLGLYCEROL = H+ + Fatty-Acids + 1-Acyl-sn-glycerols
